Organism: Homo sapiens
Source: CollecTRI2
Regulator class: other regulator or complex
Content: signed links from curated resources and from text mining of abstracts (ExTRI2); counts in brackets are statements of an increase or a decrease

Activated targets (1):
- APOE (apolipoprotein E): GOA; PMID 23142051

Regulator: DNAJA4 (DnaJ heat shock protein family (Hsp40) member A4)
